A biochemical reaction

[Equation]
Narcotoline + S-Adenosyl-L-methionine <=> alpha-Narcotine + S-Adenosyl-L-homocysteine

[Compounds]
* S-Adenosyl-L-methionine (C00019, C15H22N6O5S)
* S-Adenosyl-L-homocysteine (C00021, C14H20N6O5S)
* alpha-Narcotine (C09592, C22H23NO7)
* Narcotoline (C09593, C21H21NO7)

[Substrate-product pairs]
* alpha-Narcotine / Narcotoline (RC00392)

[Pathways]
* Isoquinoline alkaloid biosynthesis (map00950)
* Biosynthesis of secondary metabolites (map01110)

The reaction described above: S-adenosyl-L-methionine:narcotoline 4'-O-methyltransferase
KEGG reaction R12262

[Enzymes]
* 3-O-acetyl-4'-O-demethylpapaveroxine 4'-O-methyltransferase (EC 2.1.1.352)

[Orthologs]
* 3-O-acetyl-4'-O-demethylpapaveroxine 4'-O-methyltransferase subunit OMT2 (OMT2, K23157)
* 3-O-acetyl-4'-O-demethylpapaveroxine 4'-O-methyltransferase subunit OMT3 (OMT3, K23158)

[References]
* Park MR et al. Heterodimeric O-methyltransferases involved in the biosynthesis of noscapine in opium poppy. Plant J 95:252-267 (2018) PMID:29723437
* Li Y and Smolke CD. Engineering biosynthesis of the anticancer alkaloid noscapine in yeast. Nat Commun 7:12137 (2016) PMID:27378283
